# Ganglioside Ac-O-9-GD1a(t18:0)

SwissLipids class SLM:000758395.
Synonyms: alpha-N-acetyl-9-O-acetylneuraminosyl-(2->3)-beta-D-galactosyl-(1->3)-N-acetyl-beta-D-galactosaminyl-(1->4)-[N-acetyl-alpha-neuraminosyl-(2->3)]-beta-D-galactosyl-(1->4)-beta-D-glucosyl-(1<->1')-ceramide(t18:0)(2-)
Parent class: alpha-N-acetyl-9-O-acetylneuraminosyl-(2->3)-beta-D-galactosyl-(1->3)-N-acetyl-beta-D-galactosaminyl-(1->4)-[N-acetyl-alpha-neuraminosyl-(2->3)]-beta-D-galactosyl-(1->4)-beta-D-glucosyl-(11')-ceramide(2-)
Formula: C69H115N4O41R
SMILES: [C@@]1(O[C@H]2[C@H]([C@H](O[C@H]([C@@H]2O)O[C@@H]3[C@H](O[C@@H](OC[C@@H]([C@@H]([C@@H](CCCCCCCCCCCCCC)O)O)NC(=O)*)[C@@H]([C@H]3O)O)CO)CO)O[C@H]4[C@@H]([C@H]([C@@H](O)[C@H](O4)CO)O[C@@H]5O[C@@H]([C@@H]([C@@H]([C@H]5O)O[C@]6(O[C@]([C@@H]([C@H](C6)O)NC(C)=O)([C@@H]([C@@H](COC(C)=O)O)O)[H])C([O-])=O)O)CO)NC(C)=O)(O[C@]([C@H](NC(=O)C)[C@H](C1)O)([C@@H]([C@H](O)CO)O)[H])C([O-])=O
ChEBI: CHEBI:142214
Lipid structures in the class: 85